Organism: Salmonella choleraesuis (strain SC-B67)

Sub-pathway: 5-aminolevulinate from L-glutamyl-tRNA(Glu)
Step 1 of 2: Glutamyl-tRNA reductase, gene hemA (SCH_1771), UniProt Q57NN4, EC 1.2.1.70
  (S)-4-amino-5-oxopentanoate + tRNA(Glu) + NADP(+) = L-glutamyl-tRNA(Glu) + NADPH + H(+) [RHEA:12344]
  Function: Catalyzes the NADPH-dependent reduction of glutamyl-tRNA(Glu) to glutamate 1-semialdehyde (GSA).
  Evidence for the pathway: by sequence model
Step 2 of 2: Glutamate-1-semialdehyde 2,1-aminomutase, gene hemL (SCH_0202), UniProt Q57T53, EC 5.4.3.8
  (S)-4-amino-5-oxopentanoate = 5-aminolevulinate [RHEA:14265]
  Cofactors: pyridoxal 5'-phosphate
  Location: Cytoplasm
  Evidence for the pathway: by sequence model

Sub-pathway: coproporphyrinogen-III from 5-aminolevulinate
Step 4 of 4: Uroporphyrinogen decarboxylase, gene hemE (SCH_4048), UniProt Q57H58, EC 4.1.1.37
  uroporphyrinogen III + 4 H(+) = coproporphyrinogen III + 4 CO2 [RHEA:19865]
  Location: Cytoplasm
  Evidence for the pathway: by sequence model

Sub-pathway: protoporphyrinogen-IX from coproporphyrinogen-III (O2 route)
Step 1 of 1: Oxygen-dependent coproporphyrinogen-III oxidase, gene hemF (SCH_2450), UniProt Q57LQ6, EC 1.3.3.3
  coproporphyrinogen III + O2 + 2 H(+) = protoporphyrinogen IX + 2 CO2 + 2 H2O [RHEA:18257]
  Cofactors: a divalent metal cation
  Location: Cytoplasm
  Function: Involved in the heme biosynthesis. Catalyzes the aerobic oxidative decarboxylation of propionate groups of rings A and B of coproporphyrinogen-III to yield the vinyl groups in protoporphyrinogen-IX.
  Evidence for the pathway: by sequence model

Pathway: protoporphyrin-IX biosynthesis (porphyrin-containing compound metabolism) in Salmonella choleraesuis (strain SC-B67).
